Pathway figure: Peripheral Tregs in the early stage (within 5–7 days post-stroke)
Paper: Regulatory T cells in stroke inflammation: Therapeutic perspectives. Ziyi Sun, et al. Neural Regen Res. 2026 Jun;21(6). PMC13211801, F3
Text mining of the figure suggests these Homo sapiens genes: CCR5, PDCD1, RPL17, CD274, MMP9, CCL5, SELPLG, SELE, SELL, SELP

Caption: Mechanism of peripheral Tregs in the early stage (within 5–7 days post-stroke).During this early stage, Tregs infiltrate the ischemic tissue via the CCR5/CCL5 pathway, reducing neutrophil-induced MMP-9 levels through the PD-1/PD-L1 pathway, thereby preserving the integrity of the BBB. The upregulation of CCR5 expression in Tregs enhances PD-L1 expression, further inhibiting MMP-9. Additionally, Tregs can prevent platelet binding to PSGL-1 on lymphocytes via P-selectin, inhibiting platelet-leukocyte aggregate formation and protecting BBB integrity. Furthermore, Tregs suppress effector T cell activity, including their secretion of pro-inflammatory cytokines such as IFN-γ. Created with BioRender.com. BBB: Blood–brain barrier; CCL5: C–C motif chemokine ligand 5; CCR5: C–C chemokine receptor type 5; IFN-γ: interferon gamma; MMP-9: matrix metalloproteinase 9; PD-1: programmed death-1; PD-L1: programmed death ligand 1; PSGL-1: P-selectin glycoprotein ligand-1; Tregs: regulatory T cells
